chitinimide B, chitinimide F, chitinimide D, chitinimide A and 3 more biosynthetic gene cluster from Chitinimonas sp. (MIBiG BGC0002503)

Organism: Chitinimonas sp. (NCBI taxon 1934313)
Biosynthetic class: NRPS, Type I; PKS
Locus: MW160162.1, positions 1-46474. Evidence linking the locus to the compound: Heterologous expression
Annotation: completeness unknown, quality questionable.

Compounds
- chitinimide B: SMILES C/C=C(\NC(=O)N[C@@H](CC1=CC=CC=C1)C(=O)O)C(=O)N[C@@H](CO)C(=O)N/C(=C\C)C(=O)N[C@@H](CO)C(=O)N/C(=C\C)C(=O)N[C@@H](CCCN=C(N)N)C(=O)N1CCC[C@H]1[C@H]1NC(C(=O)N[C@@H](CCSC)C(=O)OC)CS1; database ids npatlas:NPA033505
- chitinimide F: SMILES C/C=C(\NC(=O)N[C@@H](CC1=CC=CC=C1)C(=O)O)C(=O)N[C@@H](CO)C(=O)N/C(=C\C)C(=O)N[C@@H](CO)C(=O)N/C(=C\C)C(=O)N[C@@H](CCCN=C(N)N)C(=O)N1CCC[C@H]1[C@H]1NC(C(=O)N[C@@H](CCSC)C(=O)O)CS1; database ids npatlas:NPA033510
- chitinimide D: SMILES CC=C(NC(=O)N[C@@H](CC1=CC=CC=C1)C(=O)O)C(=O)N[C@@H](CO)C(=O)NC(=CC)C(=O)N[C@@H](CCCN=C(N)N)C(=O)N1CCC[C@H]1C1=NC(C(=O)N[C@@H](CCSC)C(=O)O[C@@H](CC(=O)O)[C@@H]2[C@H](OC(C)=O)CCN2C(=O)[C@@H](N)[C@@H](C)CC)=CS1; database ids npatlas:NPA033508
- chitinimide A: SMILES CC=C(NC(=O)N[C@@H](CC1=CC=CC=C1)C(=O)O)C(=O)N[C@@H](CO)C(=O)NC(=CC)C(=O)N[C@@H](CCCN=C(N)N)C(=O)N1CCC[C@H]1C1=NC(C(=O)N[C@@H](CCSC)C(=O)OC)=CS1; database ids npatlas:NPA033506
- chitinimide C: SMILES CC=C(NC(=O)N[C@@H](CC1=CC=CC=C1)C(=O)O)C(=O)N[C@@H](CO)C(=O)NC(=CC)C(=O)N[C@@H](CCCN=C(N)N)C(=O)N1CCC[C@H]1C1=NC(C(=O)N[C@@H](CCSC)C(=O)O[C@@H](CC(=O)O)[C@@H]2CCCN2C(=O)[C@@H](N)[C@@H](C)CC)=CS1; database ids npatlas:NPA033507
- chitinimide E: SMILES CC=C(NC(=O)N[C@@H](CC1=CC=CC=C1)C(=O)O)C(=O)N[C@@H](CO)C(=O)NC(=CC)C(=O)N[C@@H](CCCN=C(N)N)C(=O)N1CCC[C@H]1[C@H]1NC(C(=O)N[C@@H](CCSC)C(=O)O)CS1; database ids npatlas:NPA033509
- chitinimide G: SMILES C/C=C(\NC(=O)N[C@@H](CC1=CC=CC=C1)C(=O)O)C(=O)N[C@@H](CO)C(=O)N/C(=C\C)C(=O)N[C@@H](CO)C(=O)N/C(=C\C)C(=O)N[C@@H](CCCN=C(N)N)C(=O)N1CCC[C@H]1[C@H]1NC(C(=O)N[C@@H](CCSC)C(=O)O[C@@H](CC(=O)O)[C@@H]2CCCN2C(=O)[C@@H](N)[C@@H](C)CC)CS1; database ids npatlas:NPA033511

Genes, in cluster order
- QPB41095.1: MbtH family NRPS accessory protein. predicted role: biosynthetic, additional
- QPB41096.1: non-ribosomal peptide synthetase. predicted role: biosynthetic; domain order AMP-binding - PCP - Condensation_LCL - AMP-binding - PCP - Condensation_Dual - AMP-binding - PCP
- QPB41097.1: non-ribosomal peptide synthetase. predicted role: biosynthetic; domain order Condensation_LCL - AMP-binding - PCP - Condensation_Dual - AMP-binding - PCP - Condensation_LCL - AMP-binding - PCP - Heterocyclization - AMP-binding - PP-binding
- QPB41098.1: non-ribosomal peptide synthetase. predicted role: biosynthetic; domain order Condensation_LCL - AMP-binding - PCP - Thioesterase
- QPB41099.1: non-ribosomal peptide synthetase. predicted role: biosynthetic; domain order AMP-binding - PCP - Condensation_LCL - AMP-binding - PKS_PP - PKS_KS(Hybrid-KS) - PKS_KR - PP-binding - Thioesterase
- QPB41100.1: sterol desaturase family protein
- QPB41101.1: 4'-phosphopantetheinyl transferase superfamily protein. predicted role: biosynthetic, additional
- QPB41102.1: thioesterase/alpha/beta fold hydrolase. predicted role: biosynthetic, additional; domain order Thioesterase
- QPB41103.1: GSCFA domain-containing protein
- QPB41104.1: hypothetical protein
- QPB41105.1: taurine dioxygenase. predicted role: biosynthetic, additional; domain order TauD
- QPB41106.1: hypothetical protein

References: PMID 34301933